Automatic matches of the figure's words to Homo sapiens gene names (unchecked): VEGFC, IL17RC, TRAF6, TAB2, TAM, MMP19, MMP1
Automatic matches of the figure's words to Mus musculus gene names (unchecked): Il17ra, Act1, Traf6, Tab2, Mmp19, Caf

Caption: An overview of the IL-17A/MAPK signaling pathway in the proliferation of breast cancer. ERK1/2, JNK, and p38 MAPK are the major effector molecules of this signal cascade and lead to phosphorylate multiple transcription factors, particularly activator protein one (AP-1), which is a hetero-dimeric composition of c-Jun and c-Fos proteins. Once active, it translocates to the nucleus and orchestrates the expression and function of many proliferative genes or cell cycle regulators such as cyclin D1 (G1-to-S phase) and cyclin A/E (S-to-G2 phase). In turn, it increases cell growth or proliferation and survival.
Paper: The role of Th-17 cells and IL-17 in the metastatic spread of breast cancer: As a means of prognosis and therapeutic target. Tewodros Shibabaw, et al. Front Immunol. 2023;14:1094823. PMC10040566, F2
Pathway figure: Th-17 cells and IL-17 in the metastatic spread of breast cancer: As a means of prognosis and therapeutic target
